Pathway figure: Keratinocyte Apoptosis in Epidermal Development and Disease
Paper: Keratinocyte Apoptosis in Epidermal Development and Disease. Deepak Raj, et al. J Invest Dermatol. ;126(2):243-257. PMC2291295, F1
Text mining of the figure suggests these Homo sapiens genes: FAS, BAX, BID
Text mining of the figure suggests these Mus musculus genes: Fas, Bax, Bid, Bc1

Caption: The extrinsic pathway is stimulated by UVB or binding of Fas ligand, tumor necrosis factor, or other cytokines to death receptors that results in activation of caspase-8. The intrinsic pathway is also stimulated by UVB, as well as various cytotoxic drugs, and is linked to DNA damage responses. It involves mitochondrial depolarization and release of multiple proapoptotic factors. In addition, UVB results in formation of DNA photo-products and initiation of DNA damage responses. Mitochondrial content release may directly result from these stimuli or may occur indirectly as part of the DNA damage response. Cytochrome c promotes activation of caspase-9, Smac inhibits inhibitor of apoptosis (IAP) caspase inhibitors, and apoptosis-inducing factor (AIF) translocates to the nucleus and mediates caspase-independent apoptosis. The extrinsic and intrinsic pathways are potentially linked by Bid, which is cleaved by caspase-8, and the activated fragment (tBid) causes mitochondrial content release. Activation of upstream caspases (caspase-8 or -9) leads to activation of downstream caspases (caspase-3 or -7), resulting in cleavage of intracellular substrates, cellular condensation, and nuclear fragmentation. Apoptotic inhibitors include caspase inhibitors (FLIP, IAP proteins) and the Bcl-2 family proteins Bcl-2 and Bcl-xL that prevent mitochondrial membrane permeability.
